Integrative multi-omics identifies high risk multiple myeloma subgroup associated with significant DNA loss and dysregulated DNA repair and cell cycle pathways
Integrative multi-omics identifies high risk multiple myeloma subgroup associated with significant DNA loss and dysregulated DNA repair and cell cycle pathways. María Ortiz-Estévez, et al. BMC Med Genomics. 2021;14:295. PMC8684160, F5a

Genomic and gene expression characteristics of MDMS8. A Signaling pathway network showing significantly up-regulated pathways in MDMS8 compared to the rest of the disease subgroups. B Prevalence of deletions (negative Y-axis, blue) and gains (positive Y-axis, red) across the genome in MDMS8 (top panel). Percentage of genomic losses in MDMS8 vs the rest of NDMM patients (bottom panel). C Enrichment scores of the Reactome DNA repair pathway in MDMS8 vs the rest (left panel) and Homology-dependent Recombination (HDR) pathway in MDMS8 vs the rest (right panel)
